Organism: Bacillus subtilis 168
Source: SubtiWiki

Genes in order:
1. pchR (BSU_35080): transcription factor (MarR family)
2. yvmA (BSU_35090): pulcherriminic acid exporter

Repressed by: ccpA, pchR

Operon: pchR to yvmA operon
